A drug

[Properties]
- Formula: C17H18N2O6S
- Exact mass: 378.0886
- Mol weight: 378.40

[Efficacy]
- Antibacterial, Cell wall biosynthesis inhibitor

[Targets]
- penicillin binding protein

[Pathways of the targets]
- Peptidoglycan biosynthesis (ko00550)

[Class]
- Antibacterial
- DG01710  beta-Lactam antibiotic
- DG01713  Penicillin skeleton group
- DG01480  Penicillin
- DG01780  Extended spectrum penicillin

Name of this drug: Carbenicillin (INN)
KEGG drug D07614

[Classification]
- Anatomical Therapeutic Chemical (ATC) classification > J ANTIINFECTIVES FOR SYSTEMIC USE > J01 ANTIBACTERIALS FOR SYSTEMIC USE > J01C BETA-LACTAM ANTIBACTERIALS, PENICILLINS > J01CA Penicillins with extended spectrum > J01CA03 Carbenicillin
- Drug groups > Antibacterial > DG01710  beta-Lactam antibiotic > DG01713  Penicillin skeleton group > DG01480  Penicillin > DG00519  Carbenicillin
- Drug groups > Antibacterial > DG01780  Extended spectrum penicillin > DG00519  Carbenicillin
- Antimicrobials > Antibacterials > Cell wall biosynthesis inhibitor, beta-lactam > Extended spectrum penicillin
- Prodrugs [br08324.html]

[Comment]
- Same as: C06869
- ATC code: J01CA03
- Chemical structure group: DG00519

[Cross-references]
- CAS: 4697-36-3
- PubChem: 51091923
- ChEBI: 3393
- LigandBox: D07614
- NIKKAJI: J3.066J
